Pathway figure: MAF mediates crosstalk between Ras-MAPK and mTOR signaling in NF1
Paper: MAF mediates crosstalk between Ras-MAPK and mTOR signaling in NF1. Meghan E. Brundage, et al. Oncogene. 2014 Dec 4;33(49):5626-5636. PMC4127377, Fig. 9
Text mining of the figure suggests these Homo sapiens genes: MAF, DEPTOR, SOX9

Caption: (A) In the absence of NF1, MAF expression is suppressed through a RAS/MAPK/AP-1 pathway. The transient effects of high MAF re-expression include an increase in cell death and decreases in SOX9, proliferation, and anchorage independent growth. (B) MAF also regulates DEPTOR, which negatively regulates TORC1 activity. TORC1 activity can be read-out by the activity of its substrates, such as the phosphorylation of S6 by S6K. In turn, S6K activity causes negative feedback resulting in the decreased phosphorylation of AKT. Our studies suggest that sustained lower levels of MAF expression in vivo increase TORC1 activity and enhance tumor growth. This enhanced TORC1 signaling renders tumors vulnerable to TORC1 inhibition with RAD001.
